A biosynthetic gene cluster
Organism: Botrytis cinerea B05.10 (NCBI taxon 332648)
Biosynthetic class: PKS
Locus: CP009805.1, positions 5626-69693
Annotation: completeness unknown, quality questionable.

Genes, in cluster order
Bcboa1 (BCIN_01g00010, ATZ45177.1; 310 aa, + strand): Bcboa1. domain order PKS_KR
Bcboa2 (BCIN_01g00020, ATZ45178.1; 529 aa, + strand): Bcboa2. predicted role: other
Bcboa3 (BCIN_01g00030, ATZ45179.1; 506 aa, - strand): Bcboa3. predicted role: biosynthetic, additional; domains p450
Bcboa4 (BCIN_01g00040, ATZ45180.1; 495 aa, + strand): Bcboa4. predicted role: biosynthetic, additional; domains p450
Bcboa5 (BCIN_01g00050, ATZ45181.1; 375 aa, - strand): Bcboa5. predicted role: biosynthetic, additional; domain order PKS_ER
Bcboa6 (BCIN_01g00060, ATZ45182.1; 2460 aa, + strand): Bcboa6. predicted role: biosynthetic; domain order PKS_KS(Iterative-KS) - PKS_AT - PKS_DH - cMT - PKS_KR - PKS_PP
Bcboa7 (BCIN_01g00070, ATZ45183.1; 535 aa, - strand): Bcboa7. predicted role: biosynthetic, additional; domains p450
Bcboa8 (BCIN_01g00080, ATZ45184.1; 789 aa, - strand): Bcboa8. predicted role: other
Bcboa9 (BCIN_01g00090, ATZ45185.1; 2330 aa, - strand): Bcboa9. predicted role: biosynthetic; domain order PKS_KS(Iterative-KS) - PKS_AT - PKS_DH - PKS_ER - PKS_KR - PKS_PP
Bcboa10 (BCIN_01g00100_rename1, ATZ45187.1; 272 aa, - strand): Bcboa10. domain order Thioesterase
Bcboa10 (BCIN_01g00100, ATZ45186.1; 270 aa, - strand): Bcboa10. domain order Thioesterase
Bcboa11 (BCIN_01g00110, ATZ45188.1; 470 aa, + strand): Bcboa11
Bcboa12 (BCIN_01g00120, ATZ45189.1; 220 aa, + strand): Bcboa12
Bcboa13 (BCIN_01g00130, ATZ45190.1; 568 aa, + strand): Bcboa13
Bcboa13 (BCIN_01g00130_rename1, ATZ45191.1; 574 aa, + strand): Bcboa13
Bcboa15 (BCIN_01g00140, ATZ45192.1; 179 aa, - strand): Bcboa15
Bcboa16 (BCIN_01g00150, ATZ45193.1; 77 aa, + strand): Bcboa16
Bcboa17 (BCIN_01g00160, ATZ45194.1; 274 aa, - strand): Bcboa17. predicted role: biosynthetic, additional; domain order PKS_KR

References: PMID 30848345

This cluster makes botcinic acid (MIBiG BGC0001892).

Compounds
botcinic acid: C20H34O8, 402.2254 Da; SMILES CCCC[C@@H](/C=C/C(=O)O[C@@H]1[C@H]([C@@H]([C@@](O[C@H]1C)(C)[C@H]([C@@H](C)C(=O)O)O)O)C)O; database ids pubchem:11509607